Induction, persistent proliferation/sustained proliferation leads to Liver Cancer
Key event relationship 1518, AOP-Wiki
Upstream event: Induction, persistent proliferation/sustained proliferation
Downstream event: Liver Cancer

Part of:
- Cyp2E1 Activation Leading to Liver Cancer (AOP 220)

Description:
Every time a cell divides, there is a small chance that a mutation might occur. Because hepatocytes are polyploid, there is an increased rate of error-prone division due to multipolar mitotic spindles, which can result in aneuploidy in daughter cells (Stanger 2015). The risk for mutation is further increased when these cells are under stress (e.g., by a chemical exposure or increased oxidative stress). While it is generally understood that increased cellular proliferation is a predisposing factor to chemical carcinogenesis— ‘sustained proliferative signaling’ is one of the Hallmarks of Cancer (Hanahan and Weinberg 2000, Hanahan and Weinberg 2011) and IARC identifies altered cell proliferation as a key characteristic of a carcinogen (Smith, et al. 2015)—the exact mechanism for how one leads to the other is not altogether clear. There will be many steps in between observations of overt cellular proliferation leading to hepatocellular carcinoma. Thus, we describe this as an indirect KER with the hopes that additional empirical data to support the intervening steps will be available in the future, and that these additional KE(R)s can be developed at that time.

Biological plausibility:
Strong.
It is broadly accepted that pro-proliferative signaling is activated in an attempt to compensate for increases in cell death (Stanger 2015). Increased hepatocyte proliferation on a background of polyploidy, elevated cell death and oxidative DNA damage has the effect of increasing the likelihood of fixing harmful mutations, which are necessary for malignant transformation (Celton-Morizur and Desdouets 2010, Shi and Line 2014). However, the precise mechanistic processes defining this relationship have not been mapped out.

Empirical evidence:
Moderate.
There are many examples of published studies demonstrating that cellular proliferation precedes tumour formation. For example, experiments exploring liver histopathology in rodents in parallel with the two-year rodent cancer bioassays for chloroform (NTP 1976), furan (Moser, et al. 2009, NTP 1993), carbon tetrachloride (NTP 1977) and ethanol (NTP 2004) all demonstrate an increase in cellular proliferation prior to tumour formation in mice and rats. A detailed example for the chemical furan, a rodent hepatocarcinogen proposed to operate through a mode of action associated with cytotoxicity and increased hepatocellular proliferation, is given below.
A three week exposure of female B6C3F1 mice to furan (0, 2, 4, 8 mkd, gavage) resulted in increased liver cell proliferation (by BrdU incorportation) at the highest dose (8 mkd). In the same study, a second set of animals was exposed for two years to furan in parallel. These animals developed hepatocellular adenoma beginning at 4 mkd and hepatocellular carcinoma at 8 mkd (Moser, et al. 2009). Thus, there is both temporal- and dose-concordance for liver cell proliferation and cancer in this experiment. F344 rats exposed for 13 weeks to furan (0-60 mkd, gavage) showed a dose dependent increase in hyperplasia of hepatocytes beginning at 15 mkd and 30 mkd in males and females, respectively (NTP 1993). A second group of rats (exposed to 0-8 mkd furan) was studied at nine months, fifteen months, and two years. Hyperplasia was observed in all animals of the 4 and 8 mkd groups by 9 months. After fifteen months, hyperplasia was significantly increased in all animals (male and female) of each dose group. After two years, rats developed hepatocellular adenomas and carcinomas beginning at 4 mkd in male and female rats. Kaplan-Meier survival curves showed a dose-dependent decrease in survivorship with increasing dose of furan (NTP 1993).
Promotion of hepatocellular carcinoma can be achieved in rats with exposure to chemical carcinogens (diethylnitrosamine, N-methyl-N-nitrosourea, 1,2-dimethylhydrazine, or benzo(a)pyrene), which is followed by two weeks of dietary 2-acetylaminofluorene (2-AAF) plus partial hepatectomy (PHx), or the administration of a necrogenic dose of carbon tetrachloride (CCl4) (Solt, et al. 1983). The 2-AAF+PH or CCl4 treatments were required for the cancer phenotype, which developed months later. These experiments demonstrate that liver injury, followed by organ repair by cellular proliferation occur before carcinogenesis.
Mdr2-/- mice have higher background levels of inflammation and genomic instability than wild type mice, which may lead to hepatocellular carcinoma in some cases. However, when these mice undergo PHx, which is followed by high levels of cellular replication, they have accelerated and increased tumorigenesis due to replication of cells with damaged DNA (Barash, et al. 2010). This study demonstrates that cellular proliferation occurs before carcinogenesis, and that carcinogenesis is facilitated by elevated inflammation and genomic instability.

Uncertainties and inconsistencies:
Not all cases where there is sustained cellular proliferation produce tumours (some simply regenerate the liver to its healthy form). For instance Barash et al. (2010) demonstrate that increased background levels of inflammation and genomic instability are required for the progression from sustained cellular proliferation following PHx to tumourigenesis. Therefore, it is clear that malignant transformation must be accompanied by some sort of abnormal cellular signaling or impaired homeostasis. It is well understood that ‘context’ plays an important, albeit poorly understood, role in malignant transformation (Bissell and Hines 2011). More work is needed in this field to determine the additional modifying factors that predict whether a chemical that induces hepatocellular proliferation will cause cancer.

Quantitative understanding:
Unable to determine. However, studies with chloroform have argued that there is a threshold amount of cytotoxicity and resulting increases in cellular proliferation required for malignant transformation to occur (Golden, et al. 1997, Templin, et al. 1996).

Taxonomic applicability:
Any species that has a liver.

References:
References
Barash, H., Gross, E.R., Edrei, Y., Ella, E., Israel, A., Cohen, I., Corchia, N., Ben-Moshe, T., Pappo, O., Pikarsky, E., Goldenberg, D., Shiloh, Y., Galun, E., Abramovitch, R., 2010. Accelerated carcinogenesis following liver regeneration is associated with chronic inflammation-induced double-strand DNA breaks. Proc. Natl. Acad. Sci. U. S. A. 107, 2207-2212.
Bissell, M.J., Hines, W.C., 2011. Why don't we get more cancer? A proposed role of the microenvironment in restraining cancer progression. Nat. Med. 17, 320-329.
Celton-Morizur, S., Desdouets, C., 2010. Polyploidization of liver cells. Adv. Exp. Med. Biol. 675, 123-135.
Golden, R.J., Holm, S.E., Robinson, D.E., Julkunen, P.H., Reese, E.A., 1997. Chloroform mode of action: implications for cancer risk assessment. Regul. Toxicol. Pharmacol. 26, 142-155.
Hanahan, D., Weinberg, R.A., 2000. The hallmarks of cancer. Cell 100, 57-70.
Hanahan, D., Weinberg, R.A., 2011. Hallmarks of cancer: the next generation. Cell 144, 646-674.
Moser, G.J., Foley, J., Burnett, M., Goldsworthy, T.L., Maronpot, R., 2009. Furan-induced dose–response relationships for liver cytotoxicity, cell proliferation, and tumorigenicity (furan-induced liver tumorigenicity). Experimental and Toxicologic Pathology 61, 101-111.
NTP, 2004. NTP Technichal Report on the Toxicology and Carinogenesis Studies of Urethane, ethanol, and urethane/ethanol in B6C3F1 Mice (drinking water studies). NTP-TR-510.
NTP, 1977. Bioassay of 1,1,1-trichloroethane for possible carcinogenicity. NTP-TR-3.
NTP, 1976. Report of the Carcinogenesis Bioassay of Chloroform (CAS No. 67-66-3). TR-001.
Shi, J.-., Line, P.-., 2014. Effect of liver regeneration on malignant hepatic tumors. World J. Gastroenterol. 20, 16167-16177.
Smith, M.T., Guyton, K.Z., Gibbons, C.F., Fritz, J.M., Portier, C.J., Rusyn, I., DeMarini, D.M., Caldwell, J.C., Kavlock, R.J., Lambert, P., Hecht, S.S., Bucher, J.R., Stewart, B.W., Baan, R., Cogliano, V.J., Straif, K., 2015. Key Characteristics of Carcinogens as a Basis for Organizing Data on Mechanisms of Carcinogenesis. Environ. Health Perspect.
Solt, D.B., Cayama, E., Tsuda, H., Enomoto, K., Lee, G., Farber, E., 1983. Promotion of liver cancer development by brief exposure to dietary 2-acetylaminofluorene plus partial hepatectomy or carbon tetrachloride. Cancer Res. 43, 188-191.
Stanger, B.Z., 2015. Cellular homeostasis and repair in the mammalian liver. Annu. Rev. Physiol. 77, 179-200.
Templin, M.V., Jamison, K.C., Sprankle, C.S., Wolf, D.C., Wong, B.A., Butterworth, B.E., 1996. Chloroform-induced cytotoxicity and regenerative cell proliferation in the kidneys and liver of BDF1 mice. Cancer letters 108, 225-231.